Organism: Homo sapiens
Source: UniProt location, location

Members (13):
- ANK2, ANK3, BIN1, CACNA1C, CACNA1S, CLCN1, FXYD1, KCNJ12, KCNJ2, RTN2, SCN5A, STAC3, STBD1

Category: T-tubule